Pathway figure: Proposed pathway for aerobic bacterial degradation of biphenyl in Rhodococcus sp
Paper: Characterization of Transcriptional Regulatory Genes for Biphenyl Degradation in Rhodococcus sp. Strain RHA1. Hisashi Takeda, et al. J Bacteriol. 2004 Apr;186(7):2134-2146. PMC374424, FIG. 1

Caption: Proposed pathway for aerobic bacterial degradation of biphenyl in Rhodococcus sp. strain RHA1. The gene(s) responsible for each enzyme step is indicated above an arrow and is described in the text.
